roxarsone (V) (cpd46549) in ModelSEED biochemistry

formula C6H4AsNO6, charge -2, mass 261.022; SMILES O=[N+]([O-])c1cc([As](=O)([O-])O)ccc1[O-]; InChIKey XMVJITFPVVRMHC-UHFFFAOYSA-L

Synonyms: (4-hydroxy-3-nitrophenyl)arsonate; 3-nitro-4-hydroxyphenylarsonate; roxarsone

MetaCyc CPD-22651

Formed in:
- NADPH + O2 + roxarsone (III) => H2O + NADP + roxarsone (V) (rxn59862)
Consumed in:
- 3 NADPH + 4 H+ + roxarsone (V) => 2 H2O + 3 NADP + (3-amino-4-hydroxyphenyl)arsonate (rxn58637)